Pathway: Pyruvate metabolism - Homo sapiens (human)
KEGG pathway hsa00620
Organism: Homo sapiens (human) (Eukaryotes > Animals > Mammals > Primates)
Class: Metabolism > Carbohydrate metabolism

## Pyruvate oxidation, pyruvate => acetyl-CoA (module M00307, complete in this genome)
1. Pyruvate + Thiamin diphosphate => 2-(alpha-Hydroxyethyl)thiamine diphosphate. Pyruvate + Thiamin diphosphate <=> 2-(alpha-Hydroxyethyl)thiamine diphosphate + CO2 (R00014, EC 1.2.4.1). Catalysed by pyruvate dehydrogenase E1 component subunit alpha: PDHA1 (5160), PDHA2 (5161); pyruvate dehydrogenase E1 component subunit beta: PDHB (5162).
2. 2-(alpha-Hydroxyethyl)thiamine diphosphate + Enzyme N6-(lipoyl)lysine <=> [Dihydrolipoyllysine-residue acetyltransferase] S-acetyldihydrolipoyllysine + Thiamin diphosphate (R03270, EC 1.2.4.1). Catalysed by pyruvate dehydrogenase E1 component subunit alpha: PDHA1, PDHA2; pyruvate dehydrogenase E1 component subunit beta: PDHB.
3. [Dihydrolipoyllysine-residue acetyltransferase] S-acetyldihydrolipoyllysine <=> Acetyl-CoA + Enzyme N6-(dihydrolipoyl)lysine. Acetyl-CoA + Enzyme N6-(dihydrolipoyl)lysine <=> CoA + [Dihydrolipoyllysine-residue acetyltransferase] S-acetyldihydrolipoyllysine (R02569, EC 2.3.1.12). Catalysed by pyruvate dehydrogenase E2 component (dihydrolipoyllysine-residue acetyltransferase): DLAT (1737).
Alternative to steps 1-3: Pyruvate => Acetyl-CoA. Pyruvate + CoA + NAD+ <=> Acetyl-CoA + CO2 + NADH + H+ (R00209, EC 1.2.1.104). Catalysed by pyruvate dehydrogenase E1 component subunit alpha: PDHA1, PDHA2; pyruvate dehydrogenase E1 component subunit beta: PDHB; dihydrolipoyl dehydrogenase: DLD (1738); pyruvate dehydrogenase E2 component (dihydrolipoyllysine-residue acetyltransferase): DLAT.
4. Enzyme N6-(dihydrolipoyl)lysine <=> Enzyme N6-(lipoyl)lysine. Enzyme N6-(dihydrolipoyl)lysine + NAD+ <=> Enzyme N6-(lipoyl)lysine + NADH + H+ (R07618, EC 1.8.1.4). Catalysed by dihydrolipoyl dehydrogenase: DLD.

## Further reactions
(S)-Malate <=> Pyruvate + CO2. (S)-Malate + NADP+ <=> Pyruvate + CO2 + NADPH + H+ (R00216, EC 1.1.1.40). Catalysed by malate dehydrogenase (oxaloacetate-decarboxylating)(NADP+): ME3 (10873), ME1 (4199).
Oxaloacetate <=> (S)-Malate. (S)-Malate + NAD+ <=> Oxaloacetate + NADH + H+ (R00342, EC 1.1.1.37). Catalysed by malate dehydrogenase: MDH1 (4190); malate dehydrogenase: MDH2 (4191).
Phosphoenolpyruvate => Pyruvate. ATP + Pyruvate <=> ADP + Phosphoenolpyruvate (R00200, EC 2.7.1.40). Catalysed by pyruvate kinase: PKM (5315); pyruvate kinase isozymes R/L: PKLR (5313).
Acetyl phosphate => Acetate. Acetyl phosphate + H2O <=> Acetate + Orthophosphate (R00317, EC 3.6.1.7). Catalysed by acylphosphatase: ACYP1 (97), ACYP2 (98).
Acetyl-CoA => Acetate. Acetyl-CoA + H2O <=> CoA + Acetate (R00227, EC 3.1.2.1). Catalysed by acetyl-CoA hydrolase: ACOT12 (134526).
Acetate <=> Acetyl adenylate. ATP + Acetate <=> Diphosphate + Acetyl adenylate (R00316, EC 6.2.1.1). Catalysed by acetyl-CoA synthetase: ACSS2 (55902), ACSS1 (84532).
Acetyl adenylate <=> Acetyl-CoA. Acetyl adenylate + CoA <=> AMP + Acetyl-CoA (R00236, EC 6.2.1.1). Catalysed by acetyl-CoA synthetase: ACSS2, ACSS1.
Acetyl-CoA => Acetoacetyl-CoA. 2 Acetyl-CoA <=> CoA + Acetoacetyl-CoA (R00238, EC 2.3.1.9). Catalysed by acetyl-CoA C-acetyltransferase: ACAT1 (38), ACAT2 (39).
(S)-Malate <=> Pyruvate. (S)-Malate + NAD+ <=> Pyruvate + CO2 + NADH + H+ (R00214, EC 1.1.1.38). Catalysed by malate dehydrogenase (oxaloacetate-decarboxylating): ME2 (4200).
Pyruvate => Oxaloacetate. ATP + Pyruvate + HCO3- <=> ADP + Orthophosphate + Oxaloacetate (R00344, EC 6.4.1.1). Catalysed by pyruvate carboxylase: PC (5091).
Acetyl-CoA => Malonyl-CoA. ATP + Acetyl-CoA + HCO3- <=> ADP + Orthophosphate + Malonyl-CoA (R00742, EC 6.4.1.2). Catalysed by acetyl-CoA carboxylase / biotin carboxylase 2: ACACB (32); acetyl-CoA carboxylase / biotin carboxylase 1: ACACA (31), ACACB (32).
(R)-Lactate => Pyruvate. (R)-Lactate + 2 Ferricytochrome c <=> Pyruvate + 2 Ferrocytochrome c + 2 H+ (R00197, EC 1.1.2.4). Catalysed by D-lactate dehydrogenase (cytochrome): LDHD (197257).
Phosphoenolpyruvate => Pyruvate. Nucleoside triphosphate + Pyruvate <=> NDP + Phosphoenolpyruvate (R02320, EC 2.7.1.40). Catalysed by pyruvate kinase: PKM; pyruvate kinase isozymes R/L: PKLR.
Oxaloacetate <=> Phosphoenolpyruvate. GTP + Oxaloacetate <=> GDP + Phosphoenolpyruvate + CO2 (R00431, EC 4.1.1.32). Catalysed by phosphoenolpyruvate carboxykinase (GTP): PCK1 (5105), PCK2 (5106).
Oxaloacetate <=> Phosphoenolpyruvate. ITP + Oxaloacetate <=> IDP + Phosphoenolpyruvate + CO2 (R00726, EC 4.1.1.32). Catalysed by phosphoenolpyruvate carboxykinase (GTP): PCK1, PCK2.
(S)-Malate <=> Fumarate. (S)-Malate <=> Fumarate + H2O (R01082, EC 4.2.1.2). Catalysed by fumarate hydratase, class II: FH (2271).
(S)-Lactate <=> Pyruvate. (S)-Lactate + NAD+ <=> Pyruvate + NADH + H+ (R00703, EC 1.1.1.27). Catalysed by L-lactate dehydrogenase: LDHAL6A (160287), LDHA (3939), LDHB (3945), LDHC (3948), LDHAL6B (92483).
Ethanol <=> Acetaldehyde. Ethanol + NADP+ <=> Acetaldehyde + NADPH + H+ (R00746, EC 1.1.1.2). Catalysed by alcohol dehydrogenase (NADP+): AKR1A1 (10327).
Acetaldehyde <=> Acetate. Acetaldehyde + NAD+ + H2O <=> Acetate + NADH + H+ (R00710, EC 1.2.1.3). Catalysed by aldehyde dehydrogenase (NAD+): ALDH2 (217), ALDH1B1 (219), ALDH3A2 (224); aldehyde dehydrogenase family 9 member A1: ALDH9A1 (223); aldehyde dehydrogenase family 7 member A1: ALDH7A1 (501).
Ethanol <=> Acetaldehyde. Ethanol + NAD+ <=> Acetaldehyde + NADH + H+ (R00754, EC 1.1.1.1). Catalysed by S-(hydroxymethyl)glutathione dehydrogenase / alcohol dehydrogenase: ADH5 (128); alcohol dehydrogenase 1/7: ADH1A (124), ADH1B (125), ADH1C (126), ADH7 (131); alcohol dehydrogenase 6: ADH6 (130); alcohol dehydrogenase 4: ADH4 (127).
(R)-S-Lactoylglutathione => (R)-Lactate. (R)-S-Lactoylglutathione + H2O <=> Glutathione + (R)-Lactate (R01736, EC 3.1.2.6). Catalysed by hydroxyacylglutathione hydrolase: HAGH (3029).
(R)-Lactaldehyde <=> Methylglyoxal. (R)-Lactaldehyde + NAD+ <=> Methylglyoxal + NADH + H+ (R02527, EC 1.1.1.79). Catalysed by glyoxylate/hydroxypyruvate reductase: GRHPR (9380).
(R)-S-Lactoylglutathione <=> Methylglyoxal. (R)-S-Lactoylglutathione <=> Glutathione + Methylglyoxal (R02530, EC 4.4.1.5). Catalysed by lactoylglutathione lyase: GLO1 (2739).

## Other genes on the map
124900512: fumarylacetoacetate hydrolase domain-containing protein 2B-like [K29029; EC 5.3.2.2]
FAHD2B (151313): fumarylacetoacetate hydrolase domain containing 2B [K29029; EC 5.3.2.2]
FAHD2A (51011): fumarylacetoacetate hydrolase domain containing 2A [K29029; EC 5.3.2.2]

## Compounds on the reference map, across all species
Pyruvate; Acetyl-CoA; Acetate; Oxaloacetate; Succinate; Formate; Thiamin diphosphate; Phosphoenolpyruvate; Malonyl-CoA; Acetaldehyde; Fumarate; (S)-Malate; (S)-Lactate; Acetyl phosphate; (R)-Lactate; Acetoacetyl-CoA; (S)-Lactaldehyde; Ethanol; Methylglyoxal; (R)-Lactaldehyde; (R)-2-Hydroxybutane-1,2,4-tricarboxylate; (R)-2-Ethylmalate; alpha-Isopropylmalate; Acetylenedicarboxylate; (R)-S-Lactoylglutathione; 2-Hydroxyethylenedicarboxylate; 2-(alpha-Hydroxyethyl)thiamine diphosphate; Acetyl adenylate; 2-Propylmalate; Enzyme N6-(lipoyl)lysine; Enzyme N6-(dihydrolipoyl)lysine; [Dihydrolipoyllysine-residue acetyltransferase] S-acetyldihydrolipoyllysine

## Modules complete in this genome
Pyruvate oxidation, pyruvate => acetyl-CoA (M00307)

## Network elements
Pyruvate oxidation (N01603): Pyruvate+Lipoyl-E2 -- PDH >> DLAT -> AcCoA+Dihydrolipoyl-E2
Gluconeogenesis (N01605): Pyruvate -- PC -> OA -- MDH1/2 >> PCK1/2 -> PEP
Glycolysis (N01606): PEP -- (PKLR,PKM) -> Pyruvate
Dihydrolipoamide dehydrogenase (N01616): Dihydrolipoyl-E2 -- DLD -> Lipoyl-E2

## Drugs
Cyanamide (JP19); Disulfiram (JP19/USP/INN); Mitapivat sulfate (USAN); Etavopivat (USAN/INN); Tebapivat (USAN/INN)

## Related pathways
Glycolysis / Gluconeogenesis; Citrate cycle (TCA cycle); Fatty acid biosynthesis; Alanine, aspartate and glutamate metabolism; Glycine, serine and threonine metabolism; Valine, leucine and isoleucine biosynthesis; Glyoxylate and dicarboxylate metabolism; Propanoate metabolism; Butanoate metabolism; Nicotinate and nicotinamide metabolism

## References
Nishizuka Y et al. [Cellular Functions and Metabolic Maps] (In Japanese) Tokyo Kagaku Dojin (1997)
